V2-15: pathway-derived functional interactions
Reactome functional interaction network. Organism: Homo sapiens.

V2-15 acts on [catalysis, same complex, shared input] VAV1, VAV2, VAV3.
V2-15 acts on [catalysis] BTK, C2, C4A, C4B, GAB2, GRAP2, GRB2, ITK, LAT, LAT2, LCP2, PRKCQ, RAC1, SHC1, SOS1, TEC.
V2-15 acts on and is acted on by [activation, catalysis, same complex, shared input] C1QA, C1QB, C1QC.
V2-15 acts on and is acted on by [catalysis, same complex, shared input] CD247, CD3G, FCGR1A, FCGR2A, FCGR3A, IGHG1, IGHG2, IGHG3, IGHG4, IGHV, IGHV1-2, IGHV1-46, IGHV1-69, IGHV2-5, IGHV2-70, IGHV3-11, IGHV3-13, IGHV3-23, IGHV3-30, IGHV3-33, IGHV3-48, IGHV3-53, IGHV3-7, IGHV3-9, IGHV4-34, IGHV4-39, IGHV4-59, IGHV7-81, IGLC1, IGLC2, IGLC3, IGLC6, IGLC7, PLCG1, PLCG2, SYK.
V2-15 acts on and is acted on by [catalysis, shared input] IGKC, IGKV1-12, IGKV1-16, IGKV1-17, IGKV1-33, IGKV1-39, IGKV1-5, IGKV1D-12, IGKV1D-16, IGKV2-29, IGKV2-30, IGKV2D-28, IGKV2D-30, IGKV2D-40, IGKV3-11, IGKV3-15, IGKV3-20, IGKV3D-20, IGKV4-1, IGKV5-2, IGLV, IGLV1-40, IGLV1-44, IGLV1-47, IGLV1-51, IGLV2-11, IGLV2-14, IGLV2-23, IGLV2-8, IGLV3-1, IGLV3-19, IGLV3-21, IGLV3-25, IGLV3-27, IGLV6-57, IGLV7-43, V1-11, V1-13, V1-16, V1-20, V1-3, V1-5, V1-7, V1-9, V2-11, V2-17, V2-19, V2-8, V3-2, V3-3, V3-4, V4-1, V4-2, V4-6, V5-1, V5-4, V5-6.
V2-15 is acted on by [activation] CRP.
V2-15 is acted on by [catalysis, same complex] LYN.
V2-15 is acted on by [catalysis] FGR, FYN, HCK, SRC, YES1.
V2-15 is functionally linked, without direction, to [same complex, shared input] CRK, DOCK1, ELMO1, ELMO2, FCAMR, FCER1A, FCER1G, FCGR2B, MS4A2, PIK3CA, PIK3CB, PIK3R1, PIK3R2, SERPING1.
V2-15 is functionally linked, without direction, to [same complex] AMBP, C1R, C1S, IGHA1, IGHA2, IGHE, JCHAIN.
V2-15 is functionally linked, without direction, to [shared input] ACTR2, ACTR3, ARPC1A, ARPC1B, ARPC2, ARPC3, ARPC4, ARPC5, MYH2, MYO1C.